Pathway figure: Recurrent N209* ABHD5 mutation in two unreported families with Chanarin Dorfman Syndrome
Paper: Recurrent N209* ABHD5 mutation in two unreported families with Chanarin Dorfman Syndrome. Daniela Tavian, et al. Eur J Transl Myol. 2021 Jul 1;31(2):9796. PMC8274219, F4

Caption: Schematic representation of lipolytic mechanism. Under normal condition, triglycerides (TAGs), stored within the lipid droplets, are mobilized in response to energy demands. TAG hydrolysis consists of a series of interrelated reactions. The primary intracellular lipase is the adipose triglyceride lipase (ATGL), which is activated through the interaction with ABHD5. ATGL promotes the release of the first fatty acid (FA) from TAGs, producing diacylglycerols (DAGs). The second lipase is the hormone-sensitive lipase (HSL), which leads to DAGs conversion into monoacylglycerols (MAGs). The lipolytic cascade culminates with the monoglyceride lipase (MGL) activity, which induces third FA and glycerol release. FAs are then delivered to mitochondria to produce energy through β-oxidation. In CDS condition, ABHD5 mutations cause a decrease of ATGL function, determining a defect of lipolytic pathway and a decrease of mitochondrial energy production. Supplementation of MCT oil provides medium-chain fatty acids containing 6 to 12 carbon atoms, which diffuse into the cells and enter directly the mitochondria, where they supply fuel to produce energy.
